EC 2.7.1.33: pantothenate kinase (part 2 of 2)

Other names: ATP:pantothenate 4'-phosphotransferase; D-pantothenate kinase; pantothenate kinase (phosphorylating); pantothenic acid kinase
Class: Transferases (EC 2.-.-.-) > Transferring phosphorus-containing groups (EC 2.7.-.-) > Phosphotransferases with an alcohol group as acceptor (EC 2.7.1.-)
Reaction catalysed:
- (R)-pantothenate + ATP = (R)-4'-phosphopantothenate + ADP + H(+)
Rhea reactions: (R)-pantothenate + ATP = (R)-4'-phosphopantothenate + ADP + H(+) (RHEA:16373)
Cofactors recorded on its proteins: NH4(+) (370), K(+) (370), Mn(2+) (2), Ni(2+) (2)
Pathways recorded on its proteins:
- Cofactor biosynthesis; coenzyme A biosynthesis; CoA from (R)-pantothenate (640)

- Levilactobacillus brevis (strain ATCC 367 / BCRC 12310 / CIP 105137 / JCM 1170 / LMG 11437 / NCIMB 947 / NCTC 947) (Lactobacillus brevis): coaA (Q03PP4)
- Ligilactobacillus salivarius (strain UCC118) (Lactobacillus salivarius): coaA (Q1WRY7)
- Limosilactobacillus fermentum (strain NBRC 3956 / LMG 18251) (Lactobacillus fermentum): coaA (B2GEA0)
- Limosilactobacillus reuteri (strain DSM 20016) (Lactobacillus reuteri): coaA (A5VLY5)
- Limosilactobacillus reuteri subsp. reuteri (strain JCM 1112) (Lactobacillus reuteri): coaA (B2G996)
- Listeria innocua serovar 6a (strain ATCC BAA-680 / CLIP 11262): coaA (Q92D94), coaX (Q92F54)
- Listeria monocytogenes serotype 4a (strain HCC23): coaA (B8DEL2), coaX (B8DGK4)
- Listeria monocytogenes serotype 4b (strain CLIP80459): coaA (C1L1J5), coaX (C1KYF4)
- Listeria monocytogenes serotype 4b (strain F2365): coaA (Q721P1), coaX (Q724J2)
- Listeria monocytogenes serovar 1/2a (strain ATCC BAA-679 / EGD-e): coaA (Q8Y8I0), coaX (Q8YAC5)
- Listeria welshimeri serovar 6b (strain ATCC 35897 / DSM 20650 / CCUG 15529 / CIP 8149 / NCTC 11857 / SLCC 5334 / V8): coaA (A0AH37), coaX (A0AF20)
- Magnetococcus marinus (strain ATCC BAA-1437 / JCM 17883 / MC-1): coaX (A0L7P3)
- Malacoplasma penetrans (strain HF-2) (Mycoplasma penetrans): coaX (Q8EUB0)
- Mannheimia succiniciproducens (strain KCTC 0769BP / MBEL55E): coaA (Q65QG5)
- Maricaulis maris (strain MCS10) (Caulobacter maris): coaX (Q0APX5)
- Marinobacter nauticus (strain ATCC 700491 / DSM 11845 / VT8) (Marinobacter aquaeolei): coaX (A1TYI2)
- Marinomonas sp. (strain MWYL1): coaX (A6W3A7)
- Mesorhizobium japonicum (strain LMG 29417 / CECT 9101 / MAFF 303099) (Mesorhizobium loti (strain MAFF 303099)): coaA (Q98CS9)
- Methylacidiphilum infernorum (isolate V4) (Methylokorus infernorum (strain V4)): coaX (B3DWU5)
- Methylibium petroleiphilum (strain ATCC BAA-1232 / LMG 22953 / PM1): coaX (A2SLA5)
- Methylobacillus flagellatus (strain ATCC 51484 / DSM 6875 / VKM B-1610 / KT): coaX (Q1GZJ0)
- Methylococcus capsulatus (strain ATCC 33009 / NCIMB 11132 / Bath): coaX (Q607I0)
- Moorella thermoacetica (strain ATCC 39073 / JCM 9320): coaX (Q2RM55)
- Mus musculus (Mouse): Pank1 (Q8K4K6), Pank2 (Q7M753), Pank3 (Q8R2W9)
- Mycobacterium avium (strain 104): coaX (A0QA95)
- Mycobacterium bovis (strain ATCC BAA-935 / AF2122/97): coaA (P63811), coaX (Q7TW42)
- Mycobacterium bovis (strain BCG / Pasteur 1173P2): coaA (A1KHN2), coaX (A1KPT5)
- Mycobacterium bovis (strain BCG / Tokyo 172 / ATCC 35737 / TMC 1019): coaA (C1AM86), coaX (C1AI58)
- Mycobacterium leprae (strain Br4923): coaA (B8ZSH3), coaX (B8ZU51)
- Mycobacterium leprae (strain TN): coaA (Q9X795), coaX (Q9CD56)
- Mycobacterium marinum (strain ATCC BAA-535 / M): coaA (B2HT62), coaX (B2HJ44)
- Mycobacterium sp. (strain JLS): coaA (A3Q4Q8), coaX (A3Q6Y3)
- Mycobacterium sp. (strain KMS): coaA (A1UKP2), coaX (A1UMH8)
- Mycobacterium sp. (strain MCS): coaA (Q1B4E6), coaX (Q1B2M0)
- Mycobacterium tuberculosis (strain ATCC 25177 / H37Ra): coaA (A5U1D9), coaX (A5U8S5)
- Mycobacterium tuberculosis (strain ATCC 25618 / H37Rv): coaA (P9WPA7), coaX (P9WPA1)
- Mycobacterium tuberculosis (strain CDC 1551 / Oshkosh): coaA (P9WPA6), coaX (P9WPA0)
- Mycobacterium ulcerans (strain Agy99): coaA (A0PKS1), coaX (A0PV48)
- Mycobacteroides abscessus (strain ATCC 19977 / DSM 44196 / CCUG 20993 / CIP 104536 / JCM 13569 / NCTC 13031 / TMC 1543 / L948) (Mycobacterium abscessus): coaA (B1MKN0), coaX (B1MGV8)
- Mycolicibacterium gilvum (strain PYR-GCK) (Mycobacterium gilvum (strain PYR-GCK)): coaA (A4T9A9), coaX (A4T5N5)
- Mycolicibacterium paratuberculosis (strain ATCC BAA-968 / K-10) (Mycobacterium paratuberculosis): coaA (Q73WG0), coaX (Q743Y3)
- Mycolicibacterium smegmatis (strain ATCC 700084 / mc(2)155) (Mycobacterium smegmatis): coaA (A0R2V9), coaX (A0R579)
- Mycolicibacterium vanbaalenii (strain DSM 7251 / JCM 13017 / BCRC 16820 / KCTC 9966 / NRRL B-24157 / PYR-1) (Mycobacterium vanbaalenii): coaA (A1TE33), coaX (A1TG33)
- Mycoplasma mobile (strain ATCC 43663 / 163K / NCTC 11711) (Mesomycoplasma mobile): coaX (Q6KH54)
- Mycoplasmopsis synoviae (strain 53) (Mycoplasma synoviae): coaX (Q4A743)
- Myxococcus xanthus (strain DK1622): coaA (Q1D9X8), coaX (Q1D4U7)
- Neisseria gonorrhoeae (strain ATCC 700825 / FA 1090): birA/coaX (Q5F5C8)
- Neisseria meningitidis serogroup A / serotype 4A (strain DSM 15465 / Z2491): birA/coaX (Q9JWI7)
- Neisseria meningitidis serogroup B (strain ATCC BAA-335 / MC58): birA/coaX (Q9JXF1)
- Nitratidesulfovibrio vulgaris (strain ATCC 29579 / DSM 644 / CCUG 34227 / NCIMB 8303 / VKM B-1760 / Hildenborough) (Desulfovibrio vulgaris): coaX (Q72F93)
- Nitratidesulfovibrio vulgaris (strain DP4) (Desulfovibrio vulgaris): coaX (A1VGV6)
- Nitratidesulfovibrio vulgaris (strain DSM 19637 / Miyazaki F) (Desulfovibrio vulgaris): coaX (B8DMB1)
- Nitrobacter hamburgensis (strain DSM 10229 / NCIMB 13809 / X14): coaA (Q1QRW8)
- Nitrobacter winogradskyi (strain ATCC 25391 / DSM 10237 / CIP 104748 / NCIMB 11846 / Nb-255): coaA (Q3SWF3)
- Nitrosococcus oceani (strain ATCC 19707 / BCRC 17464 / JCM 30415 / NCIMB 11848 / C-107): coaX (Q3JEM4)
- Nitrosomonas europaea (strain ATCC 19718 / CIP 103999 / KCTC 2705 / NBRC 14298): coaX (Q82S93)
- Nitrosomonas eutropha (strain DSM 101675 / C91 / Nm57): coaX (Q0AJF4)
- Nitrosospira multiformis (strain ATCC 25196 / NCIMB 11849 / C 71): coaX (Q2Y796)
- Nocardia farcinica (strain IFM 10152): coaA (Q5YQ72), coaX (Q5Z2U1)
- Nocardioides sp. (strain ATCC BAA-499 / JS614): coaA (A1SF33), coaX (A1SDX1)
- Nostoc sp. (strain PCC 7120 / SAG 25.82 / UTEX 2576): coaX (Q8YQD7)
- Novosphingobium aromaticivorans (strain ATCC 700278 / DSM 12444 / CCUG 56034 / CIP 105152 / NBRC 16084 / F199): coaX (Q2G601)
- Oceanobacillus iheyensis (strain DSM 14371 / CIP 107618 / JCM 11309 / KCTC 3954 / HTE831): coaW (Q8EN08), coaX (Q8EU15)
- Oleidesulfovibrio alaskensis (strain ATCC BAA-1058 / DSM 17464 / G20) (Desulfovibrio alaskensis): coaX (Q316Q1)
- Oryza sativa subsp. japonica (Rice): Os06g0207000 (Q69TF4), Os09g0533100 (Q0J035)
- Paenarthrobacter aurescens (strain TC1): coaA (A1R8P8)
- Paraburkholderia phymatum (strain DSM 17167 / CIP 108236 / LMG 21445 / STM815) (Burkholderia phymatum): coaX (B2JKK7)
- Paraburkholderia phytofirmans (strain DSM 17436 / LMG 22146 / PsJN) (Burkholderia phytofirmans): coaX (B2SWX0)
- Paraburkholderia xenovorans (strain LB400): coaX (Q146G6)
- Paracidovorax citrulli (strain AAC00-1) (Acidovorax citrulli): coaX (A1TUS2)
- Paracoccus denitrificans (strain Pd 1222): coaX (A1B477)
- Parafrankia sp. (strain EAN1pec): coaX (A8LCM4)
- Paramagnetospirillum magneticum (strain ATCC 700264 / AMB-1) (Magnetospirillum magneticum): coaX (Q2W3J9)
- Parvibaculum lavamentivorans (strain DS-1 / DSM 13023 / NCIMB 13966): coaA (A7HSG6)
- Pasteurella multocida (strain Pm70): coaA (P57967)
- Pectobacterium atrosepticum (strain SCRI 1043 / ATCC BAA-672) (Erwinia carotovora subsp. atroseptica): coaA (Q6DAN8)
- Pectobacterium carotovorum subsp. carotovorum (strain PC1): coaA (C6DHQ6)
- Pelagibacter ubique (strain HTCC1062): coaX (Q4FM76)
- Pelobacter propionicus (strain DSM 2379 / NBRC 103807 / OttBd1): coaX (A1ALR6)
- Pelotomaculum thermopropionicum (strain DSM 13744 / JCM 10971 / SI): coaX (A5D5P9)
- Persephonella marina (strain DSM 14350 / EX-H1): coaX (C0QU76)
- Petrotoga mobilis (strain DSM 10674 / SJ95): coaX (A9BIX4)
- Phenylobacterium zucineum (strain HLK1): coaX (B4RC03)
- Phocaeicola vulgatus (strain ATCC 8482 / DSM 1447 / JCM 5826 / CCUG 4940 / NBRC 14291 / NCTC 11154) (Bacteroides vulgatus): coaX (A6L3F8)
- Photorhabdus laumondii subsp. laumondii (strain DSM 15139 / CIP 105565 / TT01) (Photorhabdus luminescens subsp. laumondii): coaA (Q7MYE7)
- Polaromonas naphthalenivorans (strain CJ2): coaX (A1VT30)
- Polaromonas sp. (strain JS666 / ATCC BAA-500): coaX (Q124V5)
- Porphyromonas gingivalis (strain ATCC 33277 / DSM 20709 / CIP 103683 / JCM 12257 / NCTC 11834 / 2561): coaX (B2RKY9)
- Porphyromonas gingivalis (strain ATCC BAA-308 / W83): coaX (Q7MWY2)
- Pseudoalteromonas atlantica (strain T6c / ATCC BAA-1087): coaX (Q15NP1)
- Pseudoalteromonas translucida (strain TAC 125): coaX (Q3IJV0)
- Pseudomonas aeruginosa (strain ATCC 15692 / DSM 22644 / CIP 104116 / JCM 14847 / LMG 12228 / 1C / PRS 101 / PAO1): coaX (Q9HWC1)
- Pseudomonas aeruginosa (strain LESB58): coaX (B7V628)
- Pseudomonas aeruginosa (strain UCBPP-PA14): coaX (Q02T96)
- Pseudomonas fluorescens (strain Pf0-1): coaX (Q3K5X2)
- Pseudomonas fluorescens (strain SBW25): coaX (C3K2Z1)
- Pseudomonas paraeruginosa (strain DSM 24068 / PA7) (Pseudomonas aeruginosa (strain PA7)): coaX (A6UZH2)
- Pseudomonas putida (strain ATCC 47054 / DSM 6125 / CFBP 8728 / NCIMB 11950 / KT2440): coaX (Q88QQ0)
- Pseudomonas putida (strain ATCC 700007 / DSM 6899 / JCM 31910 / BCRC 17059 / LMG 24140 / F1): coaX (A5VXN1)
- Pseudomonas putida (strain GB-1): coaX (B0KK51)
- Pseudomonas putida (strain W619): coaX (B1JE18)
- Pseudomonas savastanoi pv. phaseolicola (strain 1448A / Race 6) (Pseudomonas syringae pv. phaseolicola (strain 1448A / Race 6)): coaX (Q48D21)
- Pseudomonas syringae pv. syringae (strain B728a): coaX (Q4ZMM9)
- Pseudomonas syringae pv. tomato (strain ATCC BAA-871 / DC3000): coaX (Q889Y6)
- Psychrobacter arcticus (strain DSM 17307 / VKM B-2377 / 273-4): coaX (Q4FUX4)
- Psychrobacter cryohalolentis (strain ATCC BAA-1226 / DSM 17306 / VKM B-2378 / K5): coaX (Q1QDX4)
- Psychromonas ingrahamii (strain DSM 17664 / CCUG 51855 / 37): coaA (A1T0P0)
- Ralstonia nicotianae (strain ATCC BAA-1114 / GMI1000) (Ralstonia solanacearum): coaX (Q8Y2M4)
- Rhizobium etli (strain ATCC 51251 / DSM 11541 / JCM 21823 / NBRC 15573 / CFN 42): coaA (Q2KE63)
- Rhizobium etli (strain CIAT 652): coaA (B3PWH7)
- Rhizobium johnstonii (strain DSM 114642 / LMG 32736 / 3841) (Rhizobium leguminosarum bv. viciae): coaA (Q1MNG0)
- Rhizobium leguminosarum bv. trifolii (strain WSM2304): coaA (B5ZV89)
- Rhizobium meliloti (strain 1021) (Ensifer meliloti) (Sinorhizobium meliloti): coaA (Q92TB5)
- Rhizobium rhizogenes (strain K84 / ATCC BAA-868) (Agrobacterium radiobacter): coaA (B9JG63)
- Rhizorhabdus wittichii (strain DSM 6014 / CCUG 31198 / JCM 15750 / NBRC 105917 / EY 4224 / RW1) (Sphingomonas wittichii): coaX (A5VAN5)
- Rhodococcus erythropolis (strain PR4 / NBRC 100887): coaA (C1A2X7), coaX (C0ZPL5)
- Rhodococcus jostii (strain RHA1): coaA (Q0S4A2), coaX (Q0S8D3)
- Rhodococcus opacus (strain B4): coaA (C1AYH1), coaX (C1BA77)
- Rhodopirellula baltica (strain DSM 10527 / NCIMB 13988 / SH1): coaX (Q7UVH5)
- Rhodopseudomonas palustris (strain ATCC BAA-98 / CGA009): coaA (Q6ND01)
- Rhodopseudomonas palustris (strain BisA53): coaA (Q07UR1)
- Rhodopseudomonas palustris (strain BisB18): coaA (Q21CJ9)
- Rhodopseudomonas palustris (strain BisB5): coaA (Q13E42)
- Rhodopseudomonas palustris (strain HaA2): coaA (Q2J338)
- Rhodopseudomonas palustris (strain TIE-1): coaA (B3Q953)
- Rhodospirillum centenum (strain ATCC 51521 / SW): coaX (B6ISW6)
- Rhodospirillum rubrum (strain ATCC 11170 / ATH 1.1.1 / DSM 467 / LMG 4362 / NCIMB 8255 / S1): coaX (Q2RU25)
- Roseiflexus castenholzii (strain DSM 13941 / HLO8): coaX (A7NF27)
- Roseiflexus sp. (strain RS-1): coaX (A5UVB3)
- Roseobacter denitrificans (strain ATCC 33942 / OCh 114) (Erythrobacter sp. (strain OCh 114)) (Roseobacter denitrificans): coaX (Q163S6)
- Rubrobacter xylanophilus (strain DSM 9941 / JCM 11954 / NBRC 16129 / PRD-1): coaX (Q1AU02)
- Ruegeria pomeroyi (strain ATCC 700808 / DSM 15171 / DSS-3) (Silicibacter pomeroyi): coaX (Q5LPT8)
- Ruegeria sp. (strain TM1040) (Silicibacter sp.): coaX (Q1GIM1)
- Ruminiclostridium cellulolyticum (strain ATCC 35319 / DSM 5812 / JCM 6584 / H10) (Clostridium cellulolyticum): coaX (B8I4H0)
- Saccharomyces cerevisiae (strain ATCC 204508 / S288c) (Baker's yeast): CAB1 (Q04430)
- Saccharophagus degradans (strain 2-40 / ATCC 43961 / DSM 17024): coaX (Q21MA1)
- Saccharopolyspora erythraea (strain ATCC 11635 / DSM 40517 / JCM 4748 / NBRC 13426 / NCIMB 8594 / NRRL 2338): coaX (A4F6T2)
- Salinibacter ruber (strain DSM 13855 / M31): coaX (Q2S560)
- Salinispora arenicola (strain CNS-205): coaX (A8M8E8)
- Salmonella agona (strain SL483): coaA (B5F0V8)
- Salmonella choleraesuis (strain SC-B67): coaA (Q57H79)
- Salmonella dublin (strain CT_02021853): coaA (B5FPY5)
- Salmonella enteritidis PT4 (strain P125109): coaA (B5QXR5)
- Salmonella gallinarum (strain 287/91 / NCTC 13346): coaA (B5RFK9)
- Salmonella heidelberg (strain SL476): coaA (B4TCR5)
- Salmonella newport (strain SL254): coaA (B4T0Y0)
- Salmonella paratyphi A (strain AKU_12601): coaA (B5BJP4)
- Salmonella paratyphi A (strain ATCC 9150 / SARB42): coaA (Q5PK80)
- Salmonella paratyphi B (strain ATCC BAA-1250 / SPB7): coaA (A9N0I2)
- Salmonella paratyphi C (strain RKS4594): coaA (C0Q2Q8)
- Salmonella schwarzengrund (strain CVM19633): coaA (B4TQI6)
- Salmonella typhi: coaA (Q8Z318)
- Salmonella typhimurium (strain LT2 / SGSC1412 / ATCC 700720): coaA (Q9L9K3)
- Schizosaccharomyces pombe (strain 972 / ATCC 24843) (Fission yeast): SPBC4B4.01c (O74962)
- Serratia proteamaculans (strain 568): coaA (A8G8D9)
- Shewanella amazonensis (strain ATCC BAA-1098 / SB2B): coaA (A1S203)
- Shewanella baltica (strain OS155 / ATCC BAA-1091): coaA (A3DA75)
- Shewanella baltica (strain OS185): coaA (A6WHR3)
- Shewanella baltica (strain OS195): coaA (A9KW87)
- Shewanella baltica (strain OS223): coaA (B8EBM0)
- Shewanella denitrificans (strain OS217 / ATCC BAA-1090 / DSM 15013): coaA (Q12SX3)
- Shewanella frigidimarina (strain NCIMB 400): coaA (Q089R9)
- Shewanella halifaxensis (strain HAW-EB4): coaA (B0TM27)
- Shewanella loihica (strain ATCC BAA-1088 / PV-4): coaA (A3Q967)
- Shewanella oneidensis (strain ATCC 700550 / JCM 31522 / CIP 106686 / LMG 19005 / NCIMB 14063 / MR-1): coaA (Q8EK83)
- Shewanella pealeana (strain ATCC 700345 / ANG-SQ1): coaA (A8GYW1)
- Shewanella piezotolerans (strain WP3 / JCM 13877): coaA (B8CNB7)
- Shewanella putrefaciens (strain CN-32 / ATCC BAA-453): coaA (A4YBZ8)
- Shewanella sediminis (strain HAW-EB3): coaA (A8G1G2)
- Shewanella sp. (strain ANA-3): coaA (A0KRK9)
- Shewanella sp. (strain MR-4): coaA (Q0HNV3)
- Shewanella sp. (strain MR-7): coaA (Q0I0C1)
- Shewanella sp. (strain W3-18-1): coaA (A1RE99)
- Shewanella woodyi (strain ATCC 51908 / MS32): coaA (B1KMZ8)
- Shigella boydii serotype 18 (strain CDC 3083-94 / BS512): coaA (B2TWG4)
- Shigella boydii serotype 4 (strain Sb227): coaA (Q31U19)
- Shigella dysenteriae serotype 1 (strain Sd197): coaA (Q32AF0)
- Shigella flexneri: coaA (Q83PC5)
- Shigella sonnei (strain Ss046): coaA (Q3YV06)
- Shouchella clausii (strain KSM-K16) (Alkalihalobacillus clausii): coaA (Q5WEY6), coaX (Q5WLV5)
- Sinorhizobium fredii (strain NBRC 101917 / NGR234): coaA (C3MBB9)
- Sinorhizobium medicae (strain WSM419) (Ensifer medicae): coaA (A6UEK1)
- Sodalis glossinidius (strain morsitans): coaA (Q2NWS4)
- Solibacter usitatus (strain Ellin6076): coaX (Q01PF4)
- Sorangium cellulosum (strain So ce56) (Polyangium cellulosum (strain So ce56)): coaA (A9FRP1)
- Sphingopyxis alaskensis (strain DSM 13593 / LMG 18877 / RB2256) (Sphingomonas alaskensis): coaX (Q1GTL4)
- Staphylococcus aureus (strain COL): coaW (Q5HE70)
- Staphylococcus aureus (strain MRSA252): coaW (Q6GEU5)
- Staphylococcus aureus (strain MSSA476): coaW (Q6G7I0)
- Staphylococcus aureus (strain MW2): coaW (Q8NVG0)
- Staphylococcus aureus (strain Mu50 / ATCC 700699): coaW (Q99SC8)
- Staphylococcus aureus (strain N315): coaW (Q7A4D4)
- Staphylococcus aureus (strain NCTC 8325 / PS 47): coaW (Q2FWC7)
- Staphylococcus aureus (strain USA300): coaW (Q2FEZ8)
- Staphylococcus aureus (strain bovine RF122 / ET3-1): coaW (Q2YUM3)
- Staphylococcus epidermidis (strain ATCC 12228 / FDA PCI 1200): coaW (Q8CRM3)
- Staphylococcus epidermidis (strain ATCC 35984 / DSM 28319 / BCRC 17069 / CCUG 31568 / BM 3577 / RP62A): coaW (Q5HM92)
- Staphylococcus haemolyticus (strain JCSC1435): coaW (Q4L811)
- Staphylococcus saprophyticus subsp. saprophyticus (strain ATCC 15305 / DSM 20229 / NCIMB 8711 / NCTC 7292 / S-41): coaW (Q49Z76)
- Stenotrophomonas maltophilia (strain K279a): coaX (B2FIV8)
- Stenotrophomonas maltophilia (strain R551-3): coaX (B4ST96)
- Streptococcus agalactiae serotype III (strain NEM316): coaA (P63812)
- Streptococcus agalactiae serotype Ia (strain ATCC 27591 / A909 / CDC SS700): coaA (Q3K1D6)
- Streptococcus agalactiae serotype V (strain ATCC BAA-611 / 2603 V/R): coaA (P63813)
- Streptococcus equi subsp. equi (strain 4047): coaA (C0M9A7)
- Streptococcus equi subsp. zooepidemicus (strain H70): coaA (C0MG55)
- Streptococcus equi subsp. zooepidemicus (strain MGCS10565): coaA (B4U2S2)
- Streptococcus gordonii (strain Challis / ATCC 35105 / BCRC 15272 / CH1 / DL1 / V288): coaA (A8AX56)
- Streptococcus mutans serotype c (strain ATCC 700610 / UA159): coaA (Q8DU31)
- Streptococcus pneumoniae (strain 70585): coaA (C1C6H3)
- Streptococcus pneumoniae (strain ATCC 700669 / Spain 23F-1): coaA (B8ZNP1)
- Streptococcus pneumoniae (strain ATCC BAA-255 / R6): coaA (Q8DQC7)
- Streptococcus pneumoniae (strain Hungary19A-6): coaA (B1IB08)
- Streptococcus pneumoniae (strain JJA): coaA (C1CDI6)
- Streptococcus pneumoniae (strain P1031): coaA (C1CJS8)
- Streptococcus pneumoniae (strain Taiwan19F-14): coaA (C1CS52)
- Streptococcus pneumoniae serotype 19F (strain G54): coaA (B5E3L1)
- Streptococcus pneumoniae serotype 2 (strain D39 / NCTC 7466): coaA (Q04L73)
- Streptococcus pneumoniae serotype 4 (strain ATCC BAA-334 / TIGR4): coaA (Q97RH6)
- Streptococcus pyogenes serotype M1: coaA (Q99ZH1)
- Streptococcus pyogenes serotype M12 (strain MGAS2096): coaA (Q1JBK2)
- Streptococcus pyogenes serotype M12 (strain MGAS9429): coaA (Q1JLI4)
- Streptococcus pyogenes serotype M18 (strain MGAS8232): coaA (Q8P0V9)
- Streptococcus pyogenes serotype M2 (strain MGAS10270): coaA (Q1JGM0)
- Streptococcus pyogenes serotype M28 (strain MGAS6180): coaA (Q48TD0)
- Streptococcus pyogenes serotype M3 (strain ATCC BAA-595 / MGAS315): coaA (P0DA40)
- Streptococcus pyogenes serotype M3 (strain SSI-1): coaA (P0DA41)
- Streptococcus pyogenes serotype M4 (strain MGAS10750): coaA (Q1J6D9)
- Streptococcus pyogenes serotype M49 (strain NZ131): coaA (B5XLR5)
- Streptococcus pyogenes serotype M5 (strain Manfredo): coaA (A2REA6)
- Streptococcus pyogenes serotype M6 (strain ATCC BAA-946 / MGAS10394): coaA (Q5XBZ4)
- Streptococcus sanguinis (strain SK36): coaA (A3CMP3)
- Streptococcus suis (strain 05ZYH33): coaA (A4VVB5)
- Streptococcus suis (strain 98HAH33): coaA (A4W1L8)
- Streptococcus thermophilus (strain ATCC BAA-250 / LMG 18311): coaA (Q5M4T8)
- Streptococcus thermophilus (strain ATCC BAA-491 / LMD-9): coaA (Q03L30)
- Streptococcus thermophilus (strain CNRZ 1066): coaA (Q5M079)
- Streptomyces avermitilis (strain ATCC 31267 / DSM 46492 / JCM 5070 / NBRC 14893 / NCIMB 12804 / NRRL 8165 / MA-4680): coaA (Q82DL5), coaX (Q82EC5)
- Streptomyces coelicolor (strain ATCC BAA-471 / A3(2) / M145): coaA (O86779), coaX (Q9X8N6)
- Streptomyces griseus subsp. griseus (strain JCM 4626 / CBS 651.72 / NBRC 13350 / KCC S-0626 / ISP 5235): coaX (B1VSI6)
- Sulfurihydrogenibium sp. (strain YO3AOP1): coaX (B2V5N9)
- Sulfurimonas denitrificans (strain ATCC 33889 / DSM 1251) (Thiomicrospira denitrificans (strain ATCC 33889 / DSM 1251)): coaX (Q30S65)
- Symbiobacterium thermophilum (strain DSM 24528 / JCM 14929 / IAM 14863 / T): coaX1 (Q67JI5), coaX2 (Q67JI4)
- Synechococcus elongatus (strain ATCC 33912 / PCC 7942 / FACHB-805) (Anacystis nidulans R2): coaX (Q31M81)
- Synechococcus sp. (strain ATCC 27144 / PCC 6301 / SAUG 1402/1) (Anacystis nidulans): coaX (Q5MZP5)
- Synechococcus sp. (strain JA-2-3B'a(2-13)) (Cyanobacteria bacterium Yellowstone B-Prime): coaX (Q2JLD5)
- Synechococcus sp. (strain JA-3-3Ab) (Cyanobacteria bacterium Yellowstone A-Prime): coaX (Q2JXC9)
- Synechocystis sp. (strain ATCC 27184 / PCC 6803 / Kazusa): coaX (P74045)
- Syntrophobacter fumaroxidans (strain DSM 10017 / MPOB): coaX (A0LFP6)
- Syntrophomonas wolfei subsp. wolfei (strain DSM 2245B / Goettingen): coaX (Q0B0N9)
- Syntrophotalea carbinolica (strain DSM 2380 / NBRC 103641 / GraBd1) (Pelobacter carbinolicus): coaX (Q3A346)
- Syntrophus aciditrophicus (strain SB): coaX (Q2LUQ6)
- Teredinibacter turnerae (strain ATCC 39867 / T7901): coaX (C5BPP8)
- Thermoanaerobacter pseudethanolicus (strain ATCC 33223 / 39E) (Clostridium thermohydrosulfuricum): coaX (B0KC42)
- Thermoanaerobacter sp. (strain X514): coaX (B0K5B1)
- Thermobifida fusca (strain YX): coaA (Q47LM9), coaX (Q47KV7)
- Thermomicrobium roseum (strain ATCC 27502 / DSM 5159 / P-2): coaX (B9L0J2)
- Thermosipho africanus (strain TCF52B): coaX (B7ID76)
- Thermosipho melanesiensis (strain DSM 12029 / CIP 104789 / BI429): coaX (A6LMR3)
- Thermosynechococcus vestitus (strain NIES-2133 / IAM M-273 / BP-1): coaX (Q8DJS3)
- Thermotoga maritima (strain ATCC 43589 / DSM 3109 / JCM 10099 / NBRC 100826 / MSB8): coaX (Q9WZY5)
- Thermotoga sp. (strain RQ2): coaX (B1LCE8)
- Thermus thermophilus (strain ATCC 27634 / DSM 579 / HB8): coaX (Q5SIJ5)
- Thermus thermophilus (strain ATCC BAA-163 / DSM 7039 / HB27): coaX (Q72IX3)
- Thiobacillus denitrificans (strain ATCC 25259 / T1): coaX (Q3SLJ6)
- Treponema pallidum (strain DSM 117211 / Nichols): coaX (O83446)
- Treponema pallidum subsp. pallidum (strain SS14): coaX (B2S328)
- Trichlorobacter lovleyi (strain ATCC BAA-1151 / DSM 17278 / SZ) (Geobacter lovleyi): coaX (B3E7Q7)
- Trichormus variabilis (strain ATCC 29413 / PCC 7937) (Anabaena variabilis): coaX (Q3MC63)
- Verminephrobacter eiseniae (strain EF01-2): coaX (A1WJV9)
- Vibrio cholerae serotype O1 (strain ATCC 39315 / El Tor Inaba N16961): coaA (Q9KV38)
- Vibrio vulnificus (strain CMCP6): coaA (Q8DD30)
- Vibrio vulnificus (strain YJ016): coaA (Q7MGQ9)
- Wolinella succinogenes (strain ATCC 29543 / DSM 1740 / CCUG 13145 / JCM 31913 / LMG 7466 / NCTC 11488 / FDC 602W) (Vibrio succinogenes): coaX (Q7MS38)
- Xanthobacter versatilis: coaA (A7IHN7)
- Xanthomonas campestris pv. campestris (strain 8004): coaX (Q4UPF9)
- Xanthomonas campestris pv. campestris (strain ATCC 33913 / DSM 3586 / NCPPB 528 / LMG 568 / P 25): coaX (Q8P3Y1)
- Xanthomonas campestris pv. campestris (strain B100): coaX (B0RXV6)
- Xanthomonas citri pv. citri (strain 306): coaX (Q8PFG5)
- Xanthomonas euvesicatoria pv. vesicatoria (strain 85-10) (Xanthomonas campestris pv. vesicatoria): coaX (Q3BN23)
- Xanthomonas oryzae pv. oryzae (strain KACC10331 / KXO85): coaX (Q5H5T7)
- Xanthomonas oryzae pv. oryzae (strain MAFF 311018): coaX (Q2P8I1)
- Xanthomonas oryzae pv. oryzae (strain PXO99A): coaX (B2SS98)
- Xylella fastidiosa (strain 9a5c): coaX (Q9PCI4)
- Xylella fastidiosa (strain M23): coaX (B2I5C0)
- Xylella fastidiosa (strain Temecula1 / ATCC 700964): coaX (Q87CJ5)
- Yersinia enterocolitica serotype O:8 / biotype 1B (strain NCTC 13174 / 8081): coaA (A1JIH1)
- Yersinia pestis: coaA (Q8ZAN6)
- Yersinia pestis (strain Pestoides F): coaA (A4TR20)
- Yersinia pestis bv. Antiqua (strain Angola): coaA (A9R361)
- Yersinia pestis bv. Antiqua (strain Antiqua): coaA (Q1C2D3)
- Yersinia pestis bv. Antiqua (strain Nepal516): coaA (Q1CN90)
- Yersinia pseudotuberculosis serotype I (strain IP32953): coaA (Q66FR1)
- Yersinia pseudotuberculosis serotype IB (strain PB1/+): coaA (B2K103)
- Yersinia pseudotuberculosis serotype O:1b (strain IP 31758): coaA (A7FNJ3)
- Yersinia pseudotuberculosis serotype O:3 (strain YPIII): coaA (B1JJI8)
- Zymomonas mobilis subsp. mobilis (strain ATCC 31821 / ZM4 / CP4): coaX (Q5NLB9)
